Protein: RUNX1 (RUNX family transcription factor 1)
Organism: Homo sapiens
Source: PhosphoSitePlus regulatory sites
Protein type: DNA-binding; Oncoprotein; Transcription factor
UniProt: Q01196-8

Modified sites with a known effect (27):
- K24 acetylation: STALSPGkMSEALPL | function: molecular association, regulation | process: cell growth, induced; transcription, induced | other binding: DNA (induced) | note: transformation increased | PMID 14752096
- K24 ubiquitylation: STALSPGkMSEALPL | function: protein degradation; intracellular localization | process: carcinogenesis, inhibited; cell growth, inhibited; transcription, inhibited | PMID 28536267
- K43 ubiquitylation: AGAALAGkLRSGDRS | function: protein degradation; molecular association, regulation; intracellular localization | process: carcinogenesis, inhibited; cell growth, inhibited; transcription, altered; transcription, inhibited | protein binding: TAF1 (induced) | note: deposition of AML1-ETO at a subset of AE target genes and allows AE to control its target gene expression. | PMID 28536267; 31664040
- K43 acetylation: AGAALAGkLRSGDRS | function: molecular association, regulation | process: cell growth, induced; transcription, induced | other binding: DNA (induced) | note: transformation increased | PMID 14752096
- S48 phosphorylation: TPPSTALsPGKMSEA | function: activity, induced; molecular association, regulation | process: cell growth, induced; transcription, induced; cell growth, altered | protein binding: HDAC1 (disrupted); HDAC3 (disrupted) | note: increases RUNX1 trans-activation; increases marrow progenitor proliferation | PMID 18003885; 21059642
- S67 phosphorylation: GELVRTDsPNFLCSV | domain Runt | function: molecular association, regulation; intracellular localization | process: carcinogenesis, inhibited; cell growth, inhibited; transcription, inhibited | protein binding: STAT3 (induced) | other binding: DNA (disrupted) | note: inhibits STAT3 phosphorylation | PMID 37903788
- K83 ubiquitylation: PTHWRCNkTLPIAFK | domain Runt | function: protein degradation; intracellular localization | process: carcinogenesis, inhibited; cell growth, inhibited; transcription, induced; transcription, inhibited | other binding: DNA (induced) | PMID 11830488; 28536267
- K90 ubiquitylation: KTLPIAFkVVALGDV | domain Runt | function: protein degradation; intracellular localization | process: carcinogenesis, inhibited; cell growth, inhibited; transcription, inhibited | PMID 28536267
- K125 ubiquitylation: RNATAAMkNQVARFN | domain Runt | function: protein degradation; intracellular localization | process: carcinogenesis, inhibited; cell growth, inhibited; transcription, inhibited | PMID 28536267
- K144 ubiquitylation: VGRSGRGkSFTLTIT | domain Runt | function: protein degradation; intracellular localization | process: carcinogenesis, inhibited; cell growth, inhibited; transcription, inhibited | PMID 28536267
- K167 ubiquitylation: ATYHRAIkITVDGPR | domain Runt | function: protein degradation; intracellular localization | process: carcinogenesis, inhibited; cell growth, inhibited; transcription, inhibited | PMID 28536267
- K182 ubiquitylation: EPRRHRQkLDDQTKP | function: protein degradation; intracellular localization | process: carcinogenesis, inhibited; cell growth, inhibited; transcription, inhibited | PMID 28536267
- K188 ubiquitylation: QKLDDQTkPGSLSFS | function: protein degradation; intracellular localization | process: carcinogenesis, inhibited; cell growth, inhibited; transcription, inhibited | PMID 28536267
- R206 methylation: SELEQLRrTAMRVSP | function: molecular association, regulation | process: cell differentiation, altered; transcription, induced | protein binding: SIN3A (disrupted) | other binding: DNA (disrupted) | PMID 18316480
- T207 phosphorylation: ELEQLRRtAMRVSPH | function: molecular association, regulation; methylation; intracellular localization | process: carcinogenesis, induced; transcription, induced | protein binding: HDAC1 (disrupted); SIN3A (disrupted); PRMT1 (induced) | note: induce osteolytic bone destruction | PMID 32549768
- R210 methylation: QLRRTAMrVSPHHPA | function: molecular association, regulation | process: cell differentiation, altered; transcription, induced | protein binding: SIN3A (disrupted) | other binding: DNA (disrupted) | PMID 18316480
- R233 methylation: SELEQLRrTAMRVSP | process: apoptosis, induced; transcription, induced | PMID 32573733
- R237 methylation: QLRRTAMrVSPHHPA | process: apoptosis, induced; transcription, induced | PMID 32573733
- S249 phosphorylation: DTRQIQPsPPWSYDQ | function: activity, induced; molecular association, regulation; phosphorylation | process: transcription, altered; cell growth, altered | protein binding: CBFB (induced) | PMID 18695000; 8668214
- S266 phosphorylation: QYLGSIAsPSVHPAT | function: activity, induced; molecular association, regulation; phosphorylation | process: transcription, altered; cell growth, altered | protein binding: CBFB (induced) | PMID 18695000; 8668214
- T273 phosphorylation: SPSVHPAtPISPGRA | function: molecular association, regulation; phosphorylation | protein binding: CBFB (induced) | note: promotes AML1 and p300 phosphorylation | PMID 18695000
- S276 phosphorylation: DTRQIQPsPPWSYDQ | function: protein degradation; phosphorylation | process: cell differentiation, induced | PMID 16046550; 17015473; 22531928
- S293 phosphorylation: QYLGSIAsPSVHPAT | function: protein degradation | process: cell differentiation, induced | PMID 16046550; 17015473; 22531928
- T300 phosphorylation: SPSVHPAtPISPGRA | function: protein degradation | process: cell differentiation, induced | PMID 16046550; 17015473; 22531928
- S303 phosphorylation: VHPATPIsPGRASGM | function: activity, induced; protein degradation; molecular association, regulation; phosphorylation | process: cell differentiation, induced; cell growth, induced; transcription, induced; cell growth, altered | protein binding: HDAC1 (disrupted); HDAC3 (disrupted) | PMID 16046550; 17015473; 18003885; 21059642; 22531928
- S424 phosphorylation: SMVGGERsPPRILPP | domain RunxI | function: activity, induced; molecular association, regulation | process: cell growth, induced; transcription, induced; cell growth, altered | protein binding: HDAC1 (disrupted); HDAC3 (disrupted) | note: increases RUNX1 trans-activation; increases marrow progenitor proliferation | PMID 18003885; 21059642
- S462 phosphorylation: AEGSHSNsPTNMAPS | domain RunxI | process: cell differentiation, induced | PMID 22531928
